MNXR155279: CDP-choline: diacylglycerol choline phosphotransferase (16:0/18:0)

Reaction: 1,2-Diacyl-sn-glycerol(16:0/18:0) (MNXM1091512) + CDP-choline (MNXM1103046) = Phosphatidylcholine(16:0/18:0) (MNXM1093720) + CMP (MNXM1103302)
Not balanced or not checked.

The same reaction in each source database:
- BiGG CHOPT_PALM_STC_c (CDP-choline: diacylglycerol choline phosphotransferase (16:0/18:0)): CMP C9H12N3O8P + H+ + Phosphatidylcholine(16:0/18:0) = CDPcholine C14H25N4O11P2 + 1,2-Diacyl-sn-glycerol(16:0/18:0)
